Candidate Mus musculus genes, from OCR of the figure and alias matching: pr, act, Fasl

Caption: Putative target genes of miRNAs participating in the MAPK signaling pathway via DAVID KEGG analysis. Red boxes represent the target genes of miRNAs.
Paper: A comprehensive microRNA expression profile of the backfat tissue from castrated and intact full-sib pair male pigs. Ying Bai, et al. BMC Genomics. 2014;15:47-47. PMC3901342, F4
Pathway figure: Putative target genes of miRNAs participating in the MAPK signaling pathway via DAVID KEGG analysis
